Putative mechanism by which the UPS acts downstream of BDNF/TrkB signaling to ultimately regulate Alpha-synuclein aggregation
A Critical Evaluation of the Ubiquitin-Proteasome System in Parkinson's Disease. Casey Cook, et al. Biochim Biophys Acta. ;1792(7):664-675. PMC2828612, F1

A putative mechanism by which the UPS acts downstream of BDNF/TrkB signaling to ultimately regulate α-synuclein aggregation. According to this hypothetical model, synuclein-mediated inhibition of the UPS interferes with stimulatory effects of BDNF on synaptic activity, as well as the inhibitory influence of BDNF signaling on parkin cleavage and inactivation by the Fas/FADD death receptor pathway.

Candidate Homo sapiens genes, from OCR of the figure and alias matching: FAS, FADD, BDNF
Candidate Mus musculus genes, from OCR of the figure and alias matching: Fas, Fadd, Bdnf
